Left side:
- L-cysteinyl-[protein]: GENERIC:10131; reactive part L-cysteine residue (CHEBI:29950)
- (9Z)-octadecenoyl-CoA [oleoyl-CoA(4−)]: CHEBI:57387; formula C39H64N7O17P3S, charge -4; SMILES CCCCCCCC/C=C\CCCCCCCC(=O)SCCNC(=O)CCNC(=O)[C@H](O)C(C)(C)COP(=O)([O-])OP(=O)([O-])OC[C@H]1O[C@@H](n2cnc3c(N)ncnc32)[C@H](O)[C@@H]1OP(=O)([O-])[O-]
Right side:
- S-(9Z-octadecenoyl)-L-cysteinyl-[protein]: GENERIC:15435; reactive part S-(9Z-octadecenoyl)-L-cysteinyl residue (CHEBI:143201)
- CoA [coenzyme A(4−)]: CHEBI:57287; formula C21H32N7O16P3S, charge -4; SMILES CC(C)(COP(=O)([O-])OP(=O)([O-])OC[C@H]1O[C@@H](n2cnc3c(N)ncnc32)[C@H](O)[C@@H]1OP(=O)([O-])[O-])[C@@H](O)C(=O)NCCC(=O)NCCS
Reaction SMILES (left to right): *N[C@@H](CS)C(*)=O.CCCCCCCC/C=C\CCCCCCCC(=O)SCCNC(=O)CCNC(=O)[C@H](O)C(C)(C)COP(=O)([O-])OP(=O)([O-])OC[C@H]1O[C@@H](N2C=NC3=C2N=CN=C3N)[C@H](O)[C@@H]1OP(=O)([O-])[O-]>>*N[C@@H](CSC(=O)CCCCCCC/C=C\CCCCCCCC)C(*)=O.CC(C)(COP(=O)([O-])OP(=O)([O-])OC[C@H]1O[C@@H](N2C=NC3=C2N=CN=C3N)[C@H](O)[C@@H]1OP(=O)([O-])[O-])[C@@H](O)C(=O)NCCC(=O)NCCS
Status: approved, chemically balanced.

Literature: PMID:22247542

These participants make up RHEA:59744: L-cysteinyl-[protein] + (9Z)-octadecenoyl-CoA = S-(9Z-octadecenoyl)-L-cysteinyl-[protein] + CoA
Gene Ontology function: GO:0140440 protein-cysteine S-oleoyltransferase activity
Specific form of: L-cysteinyl-[protein] + an acyl-CoA = an S-acyl-L-cysteinyl-[protein] + CoA (RHEA:63372)
